ALDH3B1
Organism: Homo sapiens
Identifier: P43353
Protein name: Aldehyde dehydrogenase family 3 member B1

Regulation collected from pathway and interaction resources:
1. CUL1+RBX1+SKP1 complex inhibits ALDH3B1 [SIGNOR; PMID 26124079]
2. FBXL12 (F-box/LRR-repeat protein 12) inhibits ALDH3B1 [SIGNOR; PMID 26124079]
3. Small molecules without a cited paper, each acts on ALDH3B1: 104741, 2733526 [CancerDrugsDB]
4. Binding partners, no direction known: KRTAP10-8 [HuRI, InnateDB, IntAct; PMID 25416956, 32296183]

Intercellular roles and location: intracellular, plasma membrane